(R)-pantothenate biosynthesis in Deinococcus radiodurans (strain ATCC 13939 / DSM 20539 / JCM 16871 / CCUG 27074 / LMG 4051 / NBRC 15346 / NCIMB 9279 / VKM B-1422 / R1)

Class: Cofactor biosynthesis

Sub-pathway: (R)-pantoate from 3-methyl-2-oxobutanoate
Step 1 of 2: 3-methyl-2-oxobutanoate hydroxymethyltransferase, gene panB (DR_2615), UniProt Q9RR81, EC 2.1.2.11
  (6R)-5,10-methylene-5,6,7,8-tetrahydrofolate + 3-methyl-2-oxobutanoate + H2O = 2-dehydropantoate + (6S)-5,6,7,8-tetrahydrofolate [RHEA:11824]
  Cofactors: Mg(2+)
  Location: Cytoplasm
  Evidence for the pathway: by sequence model

Sub-pathway: beta-alanine from L-aspartate
Step 1 of 1: Aspartate 1-decarboxylase, gene panD (DR_0718), UniProt Q9RWF1, EC 4.1.1.11
  L-aspartate + H(+) = beta-alanine + CO2 [RHEA:19497]
  Cofactors: pyruvate
  Location: Cytoplasm
  Evidence for the pathway: by sequence model

Sub-pathway: (R)-pantothenate from (R)-pantoate and beta-alanine
Step 1 of 1: Pantothenate synthetase, gene panC (DR_1164), UniProt Q9RV66, EC 6.3.2.1
  (R)-pantoate + beta-alanine + ATP = (R)-pantothenate + AMP + diphosphate + H(+) [RHEA:10912]
  Location: Cytoplasm
  Evidence for the pathway: by sequence model
